CNGA1 (Homo sapiens): relations recorded in HumanCyc
These relations were computed from reaction records, so a cited paper may support only one of the underlying steps.

CNGA1 controls transport of the chemical Cys-Gln-Asn; ammonium; cadmium(2+); calcium(2+) [PMID 1379636, 2422346, 2457685, 2578616, 7682292, 12432397 and 3 more]; chromium(3+); cobalt(2+); copper(2+); hydron; iron(2+); iron(3+); lithium(1+); magnesium(2+); manganese(2+); mercury(2+); nickel(2+); potassium(1+); silver(0); sodium(1+) [PMID 1379636, 2422346, 2457685, 2578616, 7682292, 12432397 and 3 more]; trimethylsulfonium; zinc(2+).